ModE regulon
Shewanella baltica OS155, RegPrecise 3

Biological process: Molybdopterin biosynthesis; Molybdenum homeostasis
Effector: Molybdate
Regulator family: ModE
Regulator locus tag: Sbal_3537
Regulog: ModE - Shewanellaceae
Regulator type: Transcription factor
Regulation mode: repressor
Size: 4 genes in 2 operons
Method: comparative genomics reconstruction; positions are relative to the first gene's start codon

Regulated operons:
- modA2-modB2-modC2. Site: ATCGATATATAGATTGGTATATAACGAT at -52 (score 6.4). Genes: modA2 (Sbal_3538): Molybdenum ABC transporter, periplasmic molybdenum-binding protein ModA (TC 3.A.1.8.1); modB2 (Sbal_3539): Molybdenum transport system permease protein ModB (TC 3.A.1.8.1); modC2 (Sbal_3540): Molybdenum transport ATP-binding protein ModC (TC 3.A.1.8.1).
- modE. Site: ATCGTTATATAccaAtcTATATAtCGAT at -446 (score 6.4). Genes: modE (Sbal_3537): Molybdate-responsive transcriptional regulator ModE.
